DBH: pathway-derived functional interactions
Reactome functional interaction network. Organism: Homo sapiens.

- DBH is acted on by [expression control] CREB1, JUN, TFAP2A.